Candidate Homo sapiens genes, from OCR of the figure and alias matching: JUND, NFKB1, MAPK12, TGFB1, RELA, FOSL1, REL, JUNB, RELB, NFKB2, TGFB2, JUN, MAPK10, MAPK13, MAPK14, TGFB3, EIF2AK3, SP1, FOSL2, FOSB, MAPK11, MAPK9, MAPK8, FOS, MAPK3, TNF, MAPK1

Caption: TGF-β and TNF-α increase ROS production, which, by activating the MAPK pathways and/or the NF-κB pathway, increase the transcription rate of the PAI-1 gene.
Paper: Oxidative Stress, Plasminogen Activator Inhibitor 1, and Lung Fibrosis. Rui-Ming Liu. Antioxid Redox Signal. ;10(2):303-319. PMC3686819, FIG. 4
Pathway figure: Oxidative Stress, Plasminogen Activator Inhibitor 1, and Lung Fibrosis
